Crosstalk and feedback in ERK and PI3K signaling downstream of RAS
RAS Interaction with PI3K. Esther Castellano, et al. Genes Cancer. 2011 Mar;2(3):261-274. PMC3128635, F2

Automatic matches of the figure's words to Homo sapiens gene names (unchecked): PTEN, PDK1, IRS1
